Major components of the TGF-ß signaling pathway
Transforming growth factor-ß as a therapeutic target in systemic sclerosis. John Varga, et al. Nat Rev Rheumatol. ;5(4):200-206. PMC3959159, Figure 1

Major components of the TGF-ß signaling pathway. TGF-ß secreted from monocytes, macrophages, lymphocytes and fibroblasts is sequestered in the extracellular matrix in a biologically inactive latent form. Latent TGF-ß activation is catalyzed by αvß6 integrin on epithelial cell membranes. Active TGF-ß binds to serine/threonine kinase cell surface receptors that phosphorylate downstream SMAD2/3. Phosphorylated SMAD2/3 complexes with SMAD4 and accumulates within the nucleus, where it collaborates with other trancription factors, and recruits cofactors such as p300 to target genes, resulting in transcription. SMAD7 is a TGF-ß-inducible endogenous SMAD inhibitor that negatively regulates TGF-ß signaling. TGF-ß can also induce cellular responses such as epithelial-mesenchymal transition (EMT) via Smad-independent pathways involving the kinases Jun N-terminal kinase (JNK), p38, phosphoinositide 3 (PI3) kinase, c-Abl and TGF-ß-activated kinase TAK1. The duration of the TGF-ß signal is regulated by the uptake of the TGF-ß receptor–ligand complex into caveolin-lined endosomes that promote degradation. Excessive TGF-ß activity, or deregulated receptor trafficking or intracellular SMAD signaling result in collagen overproduction and fibrosis.Abbreviation TGF- ß, transforming growth factor-ß

Candidate Homo sapiens genes, from OCR of the figure and alias matching: SMAD7, SMAD2, SMAD3, SMAD4, UNK
